MurR regulon
Bacillus subtilis subsp. subtilis str. 168, RegPrecise 3

Biological process: N-acetylmuramate utilization
Effector: N-acetylmuramate-6-phosphate
Regulator family: RpiR
Regulator locus tag: BSU01690
Regulog: MurR - Bacillales
Regulator type: Transcription factor
Regulation mode: repressor
Size: 6 genes in 1 operons
Method: comparative genomics reconstruction; positions are relative to the first gene's start codon

Regulated operons:
- murQ-murR-ybbF-amiE-nagZ-ybbC. Site: GTGAAATAAAATTTCAA at -103 (score 6). Genes: murQ (BSU01700): N-acetylmuramic acid 6-phosphate etherase (EC 4.2.-.-); murR (BSU01690): Transcriptional regulator of muropeptide rescue pathway operon, RpiR family; ybbF (BSU01680): PTS system, MurNAc-specific IIBC component (EC 2.7.1.69); amiE (BSU01670): Amidase of hydrolyzes the N-acetylmuramyl- L-Ala bond of MurNAc peptides; nagZ (BSU01660): Beta--N-acetylglucosaminidase; ybbC (BSU01650): Hypothetical protein.
